Pathway: Hippo in cancer
Organism: Homo sapiens
SIGNOR pathway: SIGNOR-HC

Causal relations, from stimulus to outcome:
Caspase 7 complex (complex: CASP7) down-regulates PARP1 [nuclear factor] by cleavage.
  Evidence (PMID 11058599; Homo sapiens): Caspase-7 cleaves parp;redundancy exists between the caspase-3 and -7 at the level of parp proteolysis.

TAOK (protein family: TAOK1, TAOK3, TAOK2) up-regulates the activity of STK3/4 (protein family) by phosphorylation.
  Evidence (PMID 23431053; Homo sapiens): The thousand-and-one (TAO) amino acids kinase or TAOK1 – 3 has been shown to directly phosphorylate and activate Hpo or MST1/2.

STK3/4 (protein family: STK4, STK3) up-regulates the activity of Mob1 (protein family) by phosphorylation.
  Evidence (PMID 23431053; Homo sapiens): Mob1, when phosphorylated by MST1/2, binds to the autoinhibitory motif in Lats1/2, which in turn leads to the phosphorylation of the Lats activation loop (Lats1 S909 and Lats2 S872) and thereby an increase of their kinase activity

Mob1 (protein family: MOB1B, MOB1A) up-regulates the activity of LATS1/2 (protein family) by binding.
  Evidence (PMID 21084559; Homo sapiens): Lats1/2 are activated by association with the highly homologous scaffold proteins mps one binder kinase activator-like 1a (mobkl1a) and 1b (mobkl1b), which are collectively referred to as mob1.

LATS1/2 (protein family: LATS1, LATS2) down-regulates the activity of YAP1 [nuclear factor] by phosphorylation at Ser127 (PQHVRAHsSPASLQL).
  Evidence (PMID 22658639; Homo sapiens): In response to high cell densities, activated LATS1/2 phosphorylates the WW-domain containing transcriptional co-activators YAP at Ser127 and TAZ at Ser89, promoting 14-3-3 binding and thereby inhibiting their translocation into the nucleus.

LATS1/2 (protein family) down-regulates the activity of WWTR1 [nuclear factor] by phosphorylation at Ser89 (AQHVRSHsSPASLQL).
  Evidence (PMID 22658639; Homo sapiens): In response to high cell densities, activated LATS1/2 phosphorylates the WW-domain containing transcriptional co-activators YAP at Ser127 and TAZ at Ser89, promoting 14-3-3 binding and thereby inhibiting their translocation into the nucleus.

YAP1 (Transcriptional coactivator YAP1) [nuclear factor] up-regulates the activity of TEAD (protein family) [nuclear factor] by binding.
  Evidence (PMID 23431053; Homo sapiens): YAP/TAZ do not contain intrinsic DNA-binding domains but instead bind to the promoters of target genes by interacting with DNA-binding transcription factors. YAP/TAZ mainly bind to the transcription factors TEAD1–4 to regulate genes involved in cell proliferation and cell death

YAP1 [nuclear factor] up-regulates Proliferation (phenotype) (indirect).
  Evidence (PMID 23075495; Homo sapiens): Yap and taz are two main downstream effectors of the hippo pathway, and they function as transcription co-activators to promote cell proliferation and inhibit apoptosis.

YAP1 [nuclear factor] down-regulates Apoptosis (phenotype) (indirect).
  Evidence (PMID 23075495; Homo sapiens): Yap and taz are two main downstream effectors of the hippo pathway, and they function as transcription co-activators to promote cell proliferation and inhibit apoptosis.

WWTR1 (WW domain-containing transcription regulator protein 1) [nuclear factor] down-regulates Apoptosis (phenotype) (indirect).
  Evidence (PMID 23075495; Homo sapiens): Yap and taz are two main downstream effectors of the hippo pathway, and they function as transcription co-activators to promote cell proliferation and inhibit apoptosis.

WWTR1 [nuclear factor] up-regulates the activity of TEAD (protein family) [nuclear factor] by binding.
  Evidence (PMID 23431053; Homo sapiens): YAP/TAZ do not contain intrinsic DNA-binding domains but instead bind to the promoters of target genes by interacting with DNA-binding transcription factors. YAP/TAZ mainly bind to the transcription factors TEAD1–4 to regulate genes involved in cell proliferation and cell death

WWTR1 [nuclear factor] up-regulates Proliferation (phenotype) (indirect).
  Evidence (PMID 23075495; Homo sapiens): Yap and taz are two main downstream effectors of the hippo pathway, and they function as transcription co-activators to promote cell proliferation and inhibit apoptosis.

TEAD (protein family: TEAD1, TEAD4, TEAD2, TEAD3) [nuclear factor] up-regulates the activity of AP1 (complex) [nuclear factor] by binding.
  Evidence (PMID 26258633; Homo sapiens): YAP/TAZ/TEAD and AP-1 form a complex that synergistically activates target genes directly involved in the control of S-phase entry and mitosis.

AP1 (complex: FOS, JUN) [nuclear factor] up-regulates Proliferation (phenotype) (indirect).
  Evidence (PMID 9878062; Homo sapiens): AP‐1 proteins, including c‐Fos and c‐Jun, are prominent nuclear targets of growth factor induced signaling, making AP‐1 a candidate nuclear effector of growth factor induced proliferation.

Genes: CASP7, FOS, JUN, LATS1, LATS2, MOB1A, MOB1B, PARP1, STK3, STK4, TAOK1, TAOK2, TAOK3, TEAD1, TEAD2, TEAD3, TEAD4, WWTR1, YAP1